ACE2 role in SARS‐CoV‐2 infection and RAS dysregulation in normal versus and CF airway epithelium
The Role of ACE2 in SARS‐CoV‐2 Infection, Pathogenesis, and Antiviral Interventions. Michael A. McVoy, et al. J Med Virol. 2025 Dec 05;97(12). PMC12679686, F2

Schematic illustration of ACE2 role in SARS‐CoV‐2 infection and RAS dysregulation in normal versus and CF airway epithelium. (A) S protein binds to ACE2 on epithelial cells, facilitated by HS proteoglycans (HSPG) and TMPRSS2. Viral entry through receptor internalization and ADAM17‐mediated cleavage downregulates surface ACE2, disrupting the RAS balance. Loss of ACE2 impairs conversion of Ang I to Ang 1–9 and Ang II to Ang 1–7, suppressing MasR–mediated protective signaling, while Ang II accumulation drives excessive AT1R activation. Unopposed AT1R signaling promotes reactive oxygen species (ROS) generation, NF‐κB–dependent cytokine and chemokine transcription, leukocyte recruitment, vascular inflammation, and endothelial dysfunction, creating an inflammatory loop that contributes to cytokine storm, pulmonary edema, acute lung injury, and multiorgan failure in severe COVID‐19. (B) In CF airways, elevated NE cleaves membrane‐bound ACE2 on epithelium to generate sACE2, which acts as a decoy receptor to block S protein engagement with cell‐surface ACE2, thereby attenuating infection and partially protecting people with CF from SARS‐CoV‐2–induced RAS dysregulation. The schematic highlights the dual role of ACE2 as both a viral entry receptor and a key regulator of RAS signaling. Red circles and arrows, pro‐inflammatory, vasoconstrictive ACE/Ang II/AT1R pathway; green circles and arrows, anti‐inflammatory, vasodilatory, and cardiovascular‐protective ACE2/Ang 1–7/MasR and Ang 1–9/AT2R pathways; solid arrows, high‐affinity binding and strong effects; dashed arrows, low‐affinity binding and weak or secondary effects

Possible Homo sapiens genes, matched automatically to the figure's text: ACE2, ACE, TMPRSS2, ADAM17
